Organism: Bifidobacterium longum (strain DJO10A)

Sub-pathway: S-adenosyl-L-methionine from L-methionine
Step 1 of 1: S-adenosylmethionine synthase, gene metK (BLD_1963), UniProt B3DRM6, EC 2.5.1.6
  L-methionine + ATP + H2O = S-adenosyl-L-methionine + phosphate + diphosphate [RHEA:21080]
  Cofactors: Mg(2+), K(+)
  Location: Cytoplasm
  Evidence for the pathway: by sequence model

Pathway: S-adenosyl-L-methionine biosynthesis (amino-acid biosynthesis) in Bifidobacterium longum (strain DJO10A).
